# ANTHER

Organism: Arabidopsis thaliana
Source: PlantGSEA

PO:0009066 anther

Genes (164):
ABCB14, AFB2, AFB3, AIB, ARIA, ARO1, ARO2, ARO3, ARO4, AT1G36150, AT2G36340, AT4G08670, AT5G61140, ATCTH, ATDUF1, BLOS1, BNQ3, BPC7, bZIP1, BZIP60, CAT6, CBL1, CEP1, CIPK1, CKX5,
CLE25, CLE7, CPK32, CTL2, CYL1, CYP703A2, CYP704B1, CYTC-1, CYTC-2, DAF1, DREB19, DREB26, DRIP1, DUF 10, DUF4, DUF5, DUF6, DUF7, DUF9, E2F1, EMS1, EXGT-A3, FLC, GA3OX2, GA3OX3,
GA3OX4, GAMMA CA2, GAMT1, GAMT2, GPAT5, GRF1, GRF2, GRH1, GUT1, GUT2, HA4, HA9, HDG10, HDG9, HEMD, HMA2, HMA4, ICK1, KCO1, KCS20, KCS6, KNAT3, KRP6, LAP5, LAP6,
LBD27, LEJ2, LOB, LP1, LTP, LTP12, MGT3, MGT5, MIR156h, MIR157c, MIR157d, MIR160a, MIR167a, MK, MLO12, MLO3, MLO5, MLO6, MLO7, MLO9, MS1, MTA, MTPA2, MYB26, MYB28,
MYB33, MYBC1, NIP7;1, NMNAT, NST1, OCT1, OPR1, OPR2, P5CS1, P5CS2, PAP23, PARVUS, PCAP1, PCS1, PERK12, PFN2, PGR5, PMT5, POM1, PRE1, PRF1, PRF3, PRHA, PSS1, PTB1,
PTB2, PUM23, QRT3, RCK, REN1, RGL1, RH36, RHA2A, RMF, ROPGEF11, ROXY1, ROXY2, RPK2, RPL16A, RPN1B, RR1, RR18, RSW10, SBT4.13, SCP2, SERK1, SERK2, SGP1, SHS1, SIP1A,
SIP2;1, SMAP2, SPL, STP4, TIR1, TPD1, TPS04, TRO, UBC6, UBP19, USP, WRKY27, WRKY34, XTH1

Collection: other
